Participants:
- docosanoate [behenate]: CHEBI:23858; formula C22H43O2, charge -1; SMILES CCCCCCCCCCCCCCCCCCCCCC(=O)[O-]
- ATP [ATP(4−)]: CHEBI:30616; formula C10H12N5O13P3, charge -4; SMILES Nc1ncnc2c1ncn2[C@@H]1O[C@H](COP(=O)([O-])OP(=O)([O-])OP(=O)([O-])[O-])[C@@H](O)[C@H]1O
- H(+) [hydron]: CHEBI:15378; formula H, charge 1; SMILES [H+]
- docosanoyl-AMP [docosanoyl-AMP(1−)]: CHEBI:142980; formula C32H55N5O8P, charge -1; SMILES CCCCCCCCCCCCCCCCCCCCCC(=O)OP(=O)([O-])OC[C@H]1O[C@@H](n2cnc3c(N)ncnc32)[C@H](O)[C@@H]1O
- diphosphate [diphosphate(3−)]: CHEBI:33019; formula HO7P2, charge -3; SMILES O=P([O-])([O-])OP(=O)([O-])O
Reaction SMILES (left to right): CCCCCCCCCCCCCCCCCCCCCC(=O)[O-].NC1=NC=NC2=C1N=CN2[C@@H]1O[C@H](COP(=O)([O-])OP(=O)([O-])OP(=O)([O-])[O-])[C@@H](O)[C@H]1O.[H+]>>CCCCCCCCCCCCCCCCCCCCCC(=O)OP(=O)([O-])OC[C@H]1O[C@@H](N2/C=N\C3=C2N=CN=C3N)[C@H](O)[C@@H]1O.O=P([O-])([O-])OP(=O)([O-])O
Status: approved, chemically balanced.

Literature: PMID:25561717, PMID:20553505, PMID:9201977

These participants make up RHEA:59200: docosanoate + ATP + H(+) = docosanoyl-AMP + diphosphate
Cross-references: MetaCyc RXN-17216
Specific form of: a long-chain fatty acid + ATP + H(+) = a long-chain fatty acyl-AMP + diphosphate (RHEA:52336)
